an N(6)-methyladenosine in mRNA (cpd42279) in ModelSEED biochemistry

Formed in:
- S-Adenosyl-L-methionine + an adenosine in mRNA <=> S-Adenosyl-homocysteine + H+ + an N(6)-methyladenosine in mRNA (rxn53922)
Consumed in:
- O2 + 2-Oxoglutarate + an N(6)-methyladenosine in mRNA <=> CO2 + Succinate + Formaldehyde + an adenosine in mRNA (rxn52813)